Variant: FHL1 mutation
KEGG variant 2273v1, Homo sapiens
Type: Loss of function
Gene: FHL1  four and a half LIM domains protein 1 isoform 1

[Variations]
  mutations; OmimVar: 300163

[Networks]
  Cytoskeleton in muscle cells (nt06539)

[Diseases]
  Emery-Dreifuss muscular dystrophy (H00563)
  Scapuloperoneal myopathy (H00656)
  Reducing body myopathy (H00657)
  X-linked myopathy with postural muscle atrophy (H00697)
  Uruguay facio-cardio-musculo-skeletal syndrome (H02953)

[References]
  Wilding BR et al. FHL1 mutants that cause clinically distinct human myopathies form protein aggregates and impair myoblast differentiation. J Cell Sci 127:2269-81 (2014) doi:10.1242/jcs.140905
  Xue Y et al. Exome Sequencing Identified a Splice Site Mutation in FHL1 that Causes Uruguay Syndrome, an X-Linked Disorder With Skeletal Muscle Hypertrophy and Premature  Cardiac Death. Circ Cardiovasc Genet 9:130-5 (2016) doi:10.1161/CIRCGENETICS.115.001193
